Reaction: a proteinogenic amino acid (MNXM1075) + PCTR1 (MNXM1130516) = PCTR2 (MNXM1130517) + an alpha-(gamma-L-glutamyl)-L-amino acid (MNXM730664)
Not balanced or not checked.
Compounds:
- a proteinogenic amino acid (MNXM1075; metacycM:Amino-Acids-20), C2H4NO2*, charge 0, SMILES [*][C@H]([NH3+])C(=O)[O-]
- PCTR1 (MNXM1130516; metacycM:CPD-25483), C32H45N3O9S, charge -2, SMILES CC/C=C\C[C@H](O)[C@@H](/C=C/C=C/C=C\C/C=C\C/C=C\CCC(=O)[O-])SC[C@H](NC(=O)CC[C@H]([NH3+])C(=O)[O-])C(=O)NCC(=O)[O-]
- PCTR2 (MNXM1130517; metacycM:CPD-25489), C27H39N2O6S, charge -1, SMILES CC/C=C\C[C@H](O)[C@@H](/C=C/C=C/C=C\C/C=C\C/C=C\CCC(=O)[O-])SC[C@H]([NH3+])C(=O)NCC(=O)[O-]
- an alpha-(gamma-L-glutamyl)-L-amino acid (MNXM730664; chebi:71304), C7H10N2O5*, charge -1, SMILES [*][C@H](NC(=O)CC[C@H]([NH3+])C(=O)[O-])C(=O)[O-]

The same reaction in each source database:
- MetaCyc: PCTR1 + a proteinogenic amino acid => an alpha-(gamma-L-glutamyl)-L-amino acid + PCTR2

Names: gamma-glutamyltransferase
EC numbers: 2.3.2.2 (gamma-glutamyltransferase)
Source identifiers: MetaCyc RXN-23012
MetaNetX MNXR199708
